MNXR123601: cis,cis-delta21,39-3-oxo-C58:2-[acyl-carrier protein] reductase

Reaction: a cis,cis-delta21,39-3-hydroxyC58:2-[acp] + NADP(+) = a cis,cis-delta21,39-3-oxo-C58:2-[acp] + H(+) + NADPH
Mass and charge balanced.
Compounds:
- a cis,cis-delta21,39-3-hydroxyC58:2-[acp] (MNXM11041; metacycM:cis-cis-D21-39-3-hydroxyC58-2-ACPs), C72H135N3O10PS*2, charge -1, SMILES [*]N[C@@H](COP(=O)([O-])OCC(C)(C)[C@@H](O)C(=O)NCCC(=O)NCCSC(=O)C[C@H](O)CCCCCCCCCCCCCCCCC/C=C\CCCCCCCCCCCCCCCC/C=C\CCCCCCCCCCCCCCCCCC)C([*])=O
- NADP(+) (MNXM5; chebi:58349), C21H25N7O17P3, charge -3, SMILES NC(=O)C1=CC=C[N+]([C@@H]2O[C@H](COP(=O)([O-])OP(=O)([O-])OC[C@H]3O[C@@H](N4C=NC5=C4N=CN=C5N)[C@H](OP(=O)([O-])[O-])[C@@H]3O)[C@@H](O)[C@H]2O)=C1
- a cis,cis-delta21,39-3-oxo-C58:2-[acp] (MNXM11042; metacycM:cis-cis-D21-39-3-oxo-C58-2-ACPs), C72H133N3O10PS*2, charge -1, SMILES [*]N[C@@H](COP(=O)([O-])OCC(C)(C)[C@@H](O)C(=O)NCCC(=O)NCCSC(=O)CC(=O)CCCCCCCCCCCCCCCCC/C=C\CCCCCCCCCCCCCCCC/C=C\CCCCCCCCCCCCCCCCCC)C([*])=O
- H(+) (MNXM1; mnx:PROTON), H, charge 1, SMILES [H+]
- NADPH (MNXM738702; chebi:57783), C21H26N7O17P3, charge -4, SMILES NC(=O)C1=CN([C@@H]2O[C@H](COP(=O)([O-])OP(=O)([O-])OC[C@H]3O[C@@H](N4C=NC5=C4N=CN=C5N)[C@H](OP(=O)([O-])[O-])[C@@H]3O)[C@@H](O)[C@H]2O)C=CC1
EC numbers: 1.1.1.100 (3-oxoacyl-[acyl-carrier-protein] reductase); 1.1.1.M9

The same reaction in each source database:
- MetaCyc RXN1G-617 (cis,cis-delta21,39-3-oxo-C58:2-[acyl-carrier protein] reductase): a cis,cis-delta21,39-3-hydroxyC58:2-[acp] + NADP+ <= a cis,cis-delta21,39-3-oxo-C58:2-[acp] + NADPH + H+
- ModelSEED rxn26686 (cis,cis-delta21,39-3-oxo-C58:2-[acyl-carrier protein] reductase; RXN1G-617.c): NADPH + H+ + a cis,cis-delta21,39-3-oxo-C58:2-[acp] = NADP + a cis,cis-delta21,39-3-hydroxyC58:2-[acp]
- ModelSEED rxn38640 (cis,cis-delta21,39-3-oxo-C58:2-[acyl-carrier protein] reductase; RXN1G-617.d): NADPH + H+ + a cis,cis-delta21,39-3-oxo-C58:2-[acp] = NADP + a cis,cis-delta21,39-3-hydroxyC58:2-[acp]
- ModelSEED rxn38641 (cis,cis-delta21,39-3-oxo-C58:2-[acyl-carrier protein] reductase; RXN1G-617.m): NADPH + H+ + a cis,cis-delta21,39-3-oxo-C58:2-[acp] = NADP + a cis,cis-delta21,39-3-hydroxyC58:2-[acp]
- ModelSEED rxn38642 (cis,cis-delta21,39-3-oxo-C58:2-[acyl-carrier protein] reductase; RXN1G-617.n): NADPH + H+ + a cis,cis-delta21,39-3-oxo-C58:2-[acp] = NADP + a cis,cis-delta21,39-3-hydroxyC58:2-[acp]
